EC 2.4.1.15: alpha,alpha-trehalose-phosphate synthase (UDP-forming) (BRENDA) (part 6 of 6)

Protein in Cryptococcus neoformans var. grubii: TPS1 (Q6IVK9) [Petzold 2006]
Natural substrates and products in Cryptococcus neoformans var. grubii: UDP-alpha-D-glucose + D-glucose 6-phosphate -> UDP + alpha,alpha-trehalose 6-phosphate (both TPS1 and TPS2 are required for high-temperature (37°C) growth and glycolysis but that the block at TPS2 results in the apparent toxic accumulation of trehalose-6-phosphate, which makes this enzyme a fungicidal target) [Petzold 2006]
Substrates and products in Cryptococcus neoformans var. grubii: UDP-alpha-D-glucose + D-glucose 6-phosphate -> UDP + alpha,alpha-trehalose 6-phosphate [Petzold 2006]
Names used in Cryptococcus neoformans var. grubii: TPS1 [Petzold 2006]

Protein in Rhizobium etli: otsA (Q66Q98) [Suarez 2008]
Natural substrates and products in Rhizobium etli: UDP-alpha-D-glucose + D-glucose 6-phosphate -> UDP + alpha,alpha-trehalose 6-phosphate [Suarez 2008]
Application in Rhizobium etli: agriculture (a new strategy to increase drought tolerance and yield in legumes by overexpressing trehalose-6-phosphate synthase in the symbiotic bacterium Rhizobium etli is shown) [Suarez 2008]
Names used in Rhizobium etli: trehalose-6-phosphate synthase [Suarez 2008]

Protein in Rhodococcus opacus 1CP: otsA1 (A4K8Z1), otsA2 (A4K8Z2) (otsA1 (A4K8Z1): OtsA1; otsA2 (A4K8Z2): OtsA2) [Tischler 2013]
Natural substrates and products in Rhodococcus opacus 1CP: UDP-glucose + D-glucose 6-phosphate -> UDP + alpha,alpha-trehalose 6-phosphate [Tischler 2013]
Substrates and products in Rhodococcus opacus 1CP: ADP-glucose + D-glucose 6-phosphate -> ADP + alpha,alpha-trehalose 6-phosphate (recombinant His10-tagged OtsA1 shows highest activity with ADP-glucose and UDP-glucose, whereas recombinant His10-tagged OtsA2 prefers UDP-glucose) [Tischler 2013]; UDP-glucose + D-glucose 6-phosphate -> UDP + alpha,alpha-trehalose 6-phosphate (recombinant His10-tagged OtsA1 shows highest activity with ADP-glucose and UDP-glucose, whereas recombinant His10-tagged OtsA2 prefers UDP-glucose) [Tischler 2013]

Protein in Saccharomyces cerevisiae C13-ABYS86: lacking vacuolar proteases [Bell 1992]
Natural substrates and products in Saccharomyces cerevisiae C13-ABYS86: UDPglucose + glucose 6-phosphate -> trehalose 6-phosphate + UDP (key enzyme for biosynthesis of trehalose, the major soluble carbohydrate in resting cells) [Bell 1992]
Substrates and products in Saccharomyces cerevisiae C13-ABYS86: UDPglucose + glucose 6-phosphate -> trehalose 6-phosphate + UDP [Bell 1992]

Protein in Schistocerca gregaria: studied in [Candy 1961]
Substrates and products in Schistocerca gregaria: UDPglucose + glucose 6-phosphate -> trehalose 6-phosphate + UDP [Candy 1961]
Source tissue in Schistocerca gregaria: fat body (of adult locusts) [Candy 1961]

Protein in Cytophaga hutchinsonii: bifunctional trehalose 6-phospate synthase and trehalose 6-phospate phosphatase enzyme [Avonce 2010]
Variants in Cytophaga hutchinsonii: expression of TPSP in Saccharomyces cerevisiae is able to restore the growth on glucose of both Saccharomyces tps1Delta and tps1Delta tps2Delta mutants as well as the thermotolerance of the tps2Delta mutant [Avonce 2010]
Names used in Cytophaga hutchinsonii: TPSP [Avonce 2010]

Protein in Thermoproteus tenax ATCC 35583: tpsp (G4RK44) (bifunctional trehalose-6-phosphate synthase/phosphatase, EC 2.4.1.15 and EC 3.1.3.12) [Zaparty 2013]
Substrates and products in Thermoproteus tenax ATCC 35583: alpha,alpha-trehalose 6-phosphate + H2O -> alpha,alpha-trehalose + phosphate [Zaparty 2013]; UDP-alpha-D-glucose + D-fructose 6-phosphate -> UDP + alpha,alpha-1,1-trehalose 6-phosphate (product: presence of glycosyltransferase protein is required) [Zaparty 2013]

Protein in Thermoproteus tenax DSM 2078: tpsp (G4RK44) [Zaparty 2013]
Substrates and products in Thermoproteus tenax DSM 2078: alpha,alpha-trehalose 6-phosphate + H2O -> alpha,alpha-trehalose + phosphate [Zaparty 2013]; UDP-alpha-D-glucose + D-fructose 6-phosphate -> UDP + alpha,alpha-1,1-trehalose 6-phosphate (product: presence of glycosyltransferase protein is required) [Zaparty 2013]

Protein in Pleurotus tuoliensis CCMSSC 00489: previously named Pleurotus eryngii var. tuoliensis [Wu 2018]
Natural substrates and products in Pleurotus tuoliensis CCMSSC 00489: UDP-alpha-D-glucose + D-glucose 6-phosphate -> UDP + alpha,alpha-trehalose 6-phosphate [Wu 2018]
Substrates and products in Pleurotus tuoliensis CCMSSC 00489: GDP-alpha-D-glucose and ADP-alpha-D-glucose give little enzyme activity. Glucosamine 6-phosphate and fructose 6-phosphate have almost no enzyme activity, while mannose 6-phosphate exhibits little activity [Wu 2018]

Protein in Mycobacterium tuberculosis variant bovis: studied in [De Smet 2000]
Substrates and products in Mycobacterium tuberculosis variant bovis: UDPglucose + glucose 6-phosphate -> trehalose 6-phosphate + UDP [De Smet 2000]

Protein in Saccharomyces cerevisiae AS.1416: This UniProt-ID has been deleted [Tao 2008]
Substrates and products in Saccharomyces cerevisiae AS.1416: UDP-alpha-D-glucose + D-glucose 6-phosphate -> UDP + alpha,alpha-trehalose 6-phosphate [Tao 2008]

Protein in Arthrobacter sp. Cjts: otsA (Q1KLW0) (gene otsA) [Jiang 2010]
Natural substrates and products in Arthrobacter sp. Cjts: UDP-alpha-D-glucose + D-glucose 6-phosphate -> UDP + alpha,alpha-trehalose 6-phosphate [Jiang 2010]

Protein in Arthrobacter sp. A3: otsA (C7EZF1) (isolated from the alpine permafrost, CGMCC 1.8987, gene otsA) [Chen 2011]
Natural substrates and products in Arthrobacter sp. A3: UDP-alpha-D-glucose + D-glucose 6-phosphate -> UDP + alpha,alpha-trehalose 6-phosphate [Chen 2011]

Protein in Pleurotus ostreatus CCMSSC 00389: studied in [Lei 2017]
Natural substrates and products in Pleurotus ostreatus CCMSSC 00389: UDP-alpha-D-glucose + D-glucose 6-phosphate -> UDP + alpha,alpha-trehalose 6-phosphate [Lei 2017]

Protein in Aspergillus fumigatus Af293: tpsA (Q4WLM9) [Miao 2017]
Natural substrates and products in Aspergillus fumigatus Af293: UDP-alpha-D-glucose + D-glucose 6-phosphate -> UDP + alpha,alpha-trehalose 6-phosphate [Miao 2017]

Protein in Arabidopsis thaliana Col-0: TPS1 (Q9SYM4) [Yadav 2014]

References:
[Bell 1992] Bell, W.; Klaassen, P.; Ohnacker, M.; Boller, T.; Herweijer, M.; Schoppink, P.; van der Zee, P.; Wiemken, A. Characterization of the 56-kDa subunit of yeast trehalose-6-phosphate synthase and cloning of its gene reveal its identity with the product of CIF1, a regulator of carbon catabolite inactivation (1992), Eur. J. Biochem., 209, 951-959.
[Candy 1961] Candy, D.J.; Kilb, B.A. The biosynthesis of trehalose in the locust fat body (1961), Biochem. J., 78, 531-536.
[De Smet 2000] De Smet, K.A.L.; Weston, A.; Brown, I.N.; Young, D.B.; Robertson, B.D. Three pathways for trehalose biosynthesis in mycobacteria (2000), Microbiology, 146, 199-208.
[Petzold 2006] Petzold, E.W.; Himmelreich, U.; Mylonakis, E.; Rude, T.; Toffaletti, D.; Cox, G.M.; Miller, J.L.; Perfect, J.R. Characterization and regulation of the trehalose synthesis pathway and its importance in the pathogenicity of Cryptococcus neoformans (2006), Infect. Immun., 74, 5877-5887.
[Suarez 2008] Suarez, R.; Wong, A.; Ramirez, M.; Barraza, A.; Orozco, M.d.e.l..C.; Cevallos, M.A.; Lara, M.; Hernandez, G.; Iturriaga, G. Improvement of drought tolerance and grain yield in common bean by overexpressing trehalose-6-phosphate synthase in rhizobia (2008), Mol. Plant Microbe Interact., 21, 958-966.
[Tao 2008] Tao, D.; Mu, Y.; Fu, F-L.; Li, W-C. Transformation of maize with trehalose synthase gene cloned from Saccharomyces cerevisiae (2008), Biotechnology, 7, 258-265.
[Avonce 2010] Avonce, N.; Wuyts, J.; Verschooten, K.; Vandesteene, L.; Van Dijck, P. The Cytophaga hutchinsonii ChTPSP: First characterized bifunctional TPS-TPP protein as putative ancestor of all eukaryotic trehalose biosynthesis proteins (2010), Mol. Biol. Evol., 27, 359-369.
[Jiang 2010] Jiang, Y.; Chen, X.M.; Liu, Y.J.; Li, Y.T.; Zhang, H.H.; Dyson, P.; Sheng, H.M.; An, L.Z. The catalytic efficiency of trehalose-6-phosphate synthase is effected by the N-loop at low temperatures (2010), Arch. Microbiol., 192, 937-943.
[Chen 2011] Chen, X.M.; Jiang, Y.; Li, Y.T.; Zhang, H.H.; Li, J.; Chen, X.; Zhao, Q.; Zhao, J.; Si, J.; Lin, Z.W.; Zhang, H.; Dyson, P.; An, L.Z. Regulation of expression of trehalose-6-phosphate synthase during cold shock in Arthrobacter strain A3 (2011), Extremophiles, 15, 499-508.
[Zaparty 2013] Zaparty, M.; Hagemann, A.; Bräsen, C.; Hensel, R.; Lupas, A.N.; Brinkmann, H.; Siebers, B. The first prokaryotic trehalose synthase complex identified in the hyperthermophilic crenarchaeon Thermoproteus tenax. (2013), PLoS One, 8, e61354.
[Tischler 2013] Tischler, D.; Niescher, S.; Kaschabek, S.R.; Schloemann, M. Trehalose phosphate synthases OtsA1 and OtsA2 of Rhodococcus opacus 1CP (2013), FEMS Microbiol. Lett., 342, 113-122.
[Yadav 2014] Yadav, U.P.; Ivakov, A.; Feil, R.; Duan, G.Y.; Walther, D.; Giavalisco, P.; Piques, M.; Carillo, P.; Hubberten, H.M.; Stitt, M.; Lunn, J.E. The sucrose-trehalose 6-phosphate (Tre6P) nexus: specificity and mechanisms of sucrose signalling by Tre6P (2014), J. Exp. Bot., 65, 1051-1068.
[Lei 2017] Lei, M.; Wu, X.; Zhang, J.; Wang, H.; Huang, C. Gene cloning, expression, and characterization of trehalose-6-phosphate synthase from Pleurotus ostreatus (2017), J. Basic Microbiol., 57, 580-589 .
[Miao 2017] Miao, Y.; Tenor, J.L.; Toffaletti, D.L.; Maskarinec, S.A.; Liu, J.; Lee, R.E.; Perfect, J.R.; Brennan, R.G. Structural and in vivo studies on trehalose-6-phosphate synthase from pathogenic fungi provide insights into its catalytic mechanism, biological necessity, and potential for novel antifungal drug design (2017), mBio, 8, e00643-17 .
[Wu 2018] Wu, X.; Hou, Z.; Huang, C.; Chen, Q.; Gao, W.; Zhang, J. Cloning, purification and characterization of trehalose-6-phosphate synthase from Pleurotus tuoliensis (2018), PeerJ, 6, e5230 .